(+)-pisatin biosynthesis

Organisms with evidence: Lathyrus oleraceus
Source: MetaCyc

Reaction steps:
1. (3R,4R)-3-(6-hydroxy-1,3-benzodioxol-5-yl)-3,4-dihydro-2H-chromene-4,7-diol => 7,2'-dihydroxy-4',5'-methylenedioxyisoflav-3-ene + H2O (EC 4.2.1.-; RXN-16376)
   enzyme: isoflavene synthase, gene not recorded
2. 7,2'-dihydroxy-4',5'-methylenedioxyisoflav-3-ene + H2O => 7,2,2'-trihydroxy-4',5'-methylenedioxyisoflav-3-ene (EC 4.2.1.-; RXN-18745)
   no enzyme is linked to this step in the database
3. 7,2,2'-trihydroxy-4',5'-methylenedioxyisoflav-3-ene + oxygen + NADPH + H+ => (3R,4R)-7,2,4,2'-tetrahydroxy-4',5'-methylenedioxyisoflav-3-ene + H2O + NADP+ (EC 1.14.13.-; RXN-18746)
   no enzyme is linked to this step in the database
4. (3R,4R)-7,2,4,2'-tetrahydroxy-4',5'-methylenedioxyisoflav-3-ene => (+)-6a-hydroxymaackiain + H2O (EC 4.2.1.-; RXN-16377)
   no enzyme is linked to this step in the database
5. (-)-maackiain => (+)-maackiain (RXN-2054)
   no enzyme is linked to this step in the database
6. (+)-maackiain + a reduced [NADPH-hemoprotein reductase] + oxygen => (+)-6a-hydroxymaackiain + an oxidized [NADPH-hemoprotein reductase] + H2O (EC 1.14.14.-; RXN-4561)
   enzyme: pterocarpan 6a-hydroxylase, gene not recorded
7. S-adenosyl-L-methionine + (+)-6a-hydroxymaackiain => H+ + (+)-pisatin + S-adenosyl-L-homocysteine (EC 2.1.1.270; RXN-4002)
   enzyme: 6a-hydroxymaackiain-3-O-methyltransferase, gene not recorded
   enzyme: 6a-hydroxymaackiain-3-O-methyltransferase [Pisum sativum], encoded by HMM6
   follows step 4

Genes (1): HMM6

Identifier: PWY-2467
Pathway class: Isoflavonoid Phytoalexin Biosynthesis; Isoflavonoid Biosynthesis
Linked pathways: (+)-maackiain -> (-)-maackiain biosynthesis
Expected taxonomic range: Fabaceae
Expected taxonomic range: Fabaceae
